Regulator: CyclinE/CDK2
Type: complex
Organism: Homo sapiens
Identifier: SIGNOR-C16
Members: CCNE2, CDK2

Targets:
CyclinE/CDK2 (complex) up-regulates G1/S_transition (phenotype) (indirect). PMID 21524151
CyclinE/CDK2 (complex) up-regulates Proliferation (phenotype) (indirect). PMID 21524151
CyclinE/CDK2 (complex) up-regulates CDC25C by phosphorylation at Ser214. PMID 20530684
CyclinE/CDK2 (complex) up-regulates the activity of CDC7 by phosphorylation at Thr376. PMID 10846177
CyclinE/CDK2 (complex) up-regulates COIL by phosphorylation at Ser184. PMID 11102515
CyclinE/CDK2 (complex) up-regulates the activity of E2F5 by phosphorylation at Thr261. PMID 10783242
CyclinE/CDK2 (complex) up-regulates HIRA by phosphorylation at Thr555. PMID 11238922
CyclinE/CDK2 (complex) up-regulates MCM3 by phosphorylation at Thr722. PMID 21965652
CyclinE/CDK2 (complex) up-regulates the activity of PARP10 by phosphorylation at Thr101. PMID 16455663
CyclinE/CDK2 (complex) stabilizes POU5F1 by phosphorylation at Ser12. PMID 31306665
CyclinE/CDK2 (complex) up-regulates PRKAR1A by phosphorylation at Ser83. PMID 16582606
CyclinE/CDK2 (complex) up-regulates RRN3 by phosphorylation at Ser44. PMID 15004009
CyclinE/CDK2 (complex) up-regulates SF3B1 by phosphorylation at Thr248, Thr244. PMID 12105215
CyclinE/CDK2 (complex) up-regulates the activity of TICRR by phosphorylation at Ser1001. PMID 21646402
CyclinE/CDK2 (complex) up-regulates the activity of UBTF by phosphorylation at Ser484. PMID 10202152
CyclinE/CDK2 (complex) up-regulates UBTF by phosphorylation at Ser389. PMID 11698641
CyclinE/CDK2 (complex) up-regulates the activity of UNG by phosphorylation at Ser14, Ser23, Thr60, Ser12. PMID 18079698
CyclinE/CDK2 (complex) up-regulates the activity of USP37 by phosphorylation at Ser628. PMID 21596315
CyclinE/CDK2 (complex) down-regulates ID2 by phosphorylation at Ser5. PMID 9029153
CyclinE/CDK2 (complex) down-regulates MYOD1 by phosphorylation at Ser200. PMID 21902831
CyclinE/CDK2 (complex) down-regulates the activity of NPM1 by phosphorylation at Thr199, Thr234. PMID 11278991, PMID 14670079, PMID 12058066
CyclinE/CDK2 (complex) down-regulates the activity of RB1 by phosphorylation at Ser608. PMID 10207050
CyclinE/CDK2 (complex) down-regulates SIRT2 by phosphorylation at Ser368. PMID 18332217
CyclinE/CDK2 (complex) destabilizes SNAI2 by phosphorylation at Ser104, Ser54. PMID 24662826
CyclinE/CDK2 (complex) down-regulates TFCP2 by phosphorylation at Ser309. PMID 19237534
CyclinE/CDK2 (complex) down-regulates TP73 by phosphorylation at Thr86. PMID 12676926
CyclinE/CDK2 (complex) acts, with unknown effect, on PRC1 by phosphorylation at Thr470, Thr481. PMID 9885575
CyclinE/CDK2 (complex) acts, with unknown effect, on SF3B1 by phosphorylation at Thr313. PMID 12105215